# CDC12, septin CDC12 (Saccharomyces cerevisiae S288c)

Lipid-related gene in the LIPID MAPS Proteome Database (LMP007010). Gene ID 856507. UniProt P32468.

Synonyms: CLA10; PSL7
Function: Septins are GTPases involved in cytokinesis that assemble early in the cell cycle as a patch at the incipient bud site and form a ring approximate 15 minutes before bud emergence, which transforms into an hour-glass shaped collar of cortical filaments that spans both sides of the mother-bud neck. This collar persists until just before cytokinesis, when it splits into two rings that occupy opposite sides of the neck. The septins at the bud neck serve as a structural scaffold that recruits different components involved in diverse processes at specific stages during the cell cycle. Many proteins bind asymmetrically to the septin collar. The septin assembly is regulated by protein kinases GIN4 and/or CLA4. May act by recruiting MYO1 and HOF1, a protein involved in septation, to the site of cleavage. Septins are also involved in cell morphogenesis, bud site selection, chitin deposition, cell cycle regulation, cell compartmentalization and spore wall formation.
Similarity: Belongs to the TRAFAC class TrmE-Era-EngA-EngB-Septin- like GTPase superfamily. Septin GTPase family
Similarity: Belongs to the TRAFAC class TrmE-Era-EngA-EngB-Septin- like GTPase superfamily. Septin GTPase family. {ECO:0000305}.
Similarity: Contains 1 septin-type G (guanine nucleotide-binding) domain
Similarity: Contains 1 septin-type G (guanine nucleotide-binding) domain. {ECO:0000305}.
Subcellular Location: Membrane {ECO:0000269 PubMed:14562095}; Peripheral membrane protein {ECO:0000269 PubMed:14562095}. Bud neck {ECO:0000269 PubMed:14562095}. Note=Present at the bud neck during cell division. Probably interacts with phosphoinosides such as phosphatidylinositol 4-phosphate or phosphatidylinositol 5- phosphate.
Subcellular Location: Membrane ; Peripheral membrane protein . Bud neck . Note=Present at the bud neck during cell division. Probably interacts with phosphoinosides such as phosphatidylinositol 4-phosphate or phosphatidylinositol 5- phosphate.
Subunit: Component of the septin complex which consists of CDC3, CDC10, CDC11, CDC12 and probably SHS1 and rearranges to a cortical collar of highly ordered filaments at the mother-bud-neck. A complex formed by CDC3, CDC10, CDC11 and CDC12 is capable of forming long filaments in vitro and the components seem to be present in a 2:2:2:2 arrangement in vivo. The filaments are proposed to be formed by the end-to-end polymerization of CDC3- CDC12-CDC11 complexes with CDC10 serving as a bridge to bundle the polymers into paired filaments. Component of the GIN4 complex composed of at least BNI5, CDC3, CDC10, CDC11, CDC12, GIN4, NAP1 and SHS1. Self-associates. Interacts with SYP1. {ECO:0000269 PubMed:12058072, ECO:0000269 PubMed:12665577, ECO:0000269 PubMed:18791237, ECO:0000269 PubMed:9813094}.
GO function: 1-phosphatidylinositol binding (IDA); GTPase activity (IDA); GTP binding (IDA); protein complex scaffold (IMP); structural molecule activity (IDA)
GO process: cell cycle (IEA); cell division (IEA); GTP catabolic process (IDA); maintenance of cell polarity (IMP); positive regulation of protein kinase activity (IDA); septin ring assembly (IDA)
GO component: cellular bud neck septin ring (IDA); mating projection (IDA); membrane (IEA); septin complex (IDA); septin filament array (IDA)
Domains: Cell_div_GTP-bd; P-loop containing nucleoside triphosphate hydrolase; Septin